7alpha-hydroxy-3-oxochol-4-en-24-oate = 3-oxochola-4,6-dien-24-oate + H2O
Rhea reaction RHEA:47548

Participants:
- 7alpha-hydroxy-3-oxochol-4-en-24-oate [7α-hydroxy-3-oxochol-4-en-24-oate]: CHEBI:87747; formula C24H35O4, charge -1; SMILES C[C@H](CCC(=O)[O-])[C@H]1CC[C@H]2[C@@H]3[C@H](O)CC4=CC(=O)CC[C@]4(C)[C@H]3CC[C@]12C
- 3-oxochola-4,6-dien-24-oate: CHEBI:87748; formula C24H33O3, charge -1; SMILES C[C@H](CCC(=O)[O-])[C@H]1CC[C@H]2[C@@H]3C=CC4=CC(=O)CC[C@]4(C)[C@H]3CC[C@]12C
- H2O [water]: CHEBI:15377; formula H2O, charge 0; SMILES O
Reaction SMILES (left to right): [H][C@]12CC[C@@]3(C)[C@@]([H])(CC[C@]3([H])[C@H](C)CCC(=O)[O-])[C@]1([H])[C@H](O)C/C1=C/C(=O)CC[C@@]12C>>[H][C@@]12/C=C\C3=C\C(=O)CC[C@]3(C)[C@@]1([H])CC[C@@]1(C)[C@@]2([H])CC[C@]1([H])[C@H](C)CCC(=O)[O-].[H]O[H]
Status: approved, chemically balanced.
Cross-references: MetaCyc RXN-21339

Enzymes curated in Swiss-Prot (1 proteins, 1 organisms):
- Clostridium scindens (strain JCM 10418 / VPI 12708): baiE, Bile acid 7alpha-dehydratase (P19412; physiological direction left-to-right; experimental; PMID:8808760)

Literature: PMID:8808760, PMID:26650892
